A KEGG ortholog group

## Diseases
  Combined oxidative phosphorylation deficiency (H00891)
  Optic atrophy (H01020)

## Functional classification
  KEGG Orthology (KO) > Brite Hierarchies > Protein families: genetic information processing > Mitochondrial biogenesis
  Mitochondrial biogenesis > Mitochondrial quality control factors > Mitochondrial dynamics > Fission and Fusion factors

The ortholog described above: mitochondrial dynamics protein MID51/49
KEGG ortholog K23507
Symbol: MIEF1_2

## Genes in model organisms
  Homo sapiens (human): MIEF2, MIEF1
  Mus musculus (house mouse): Mief2, Mief1
  Rattus norvegicus (rat): Mief1, Mief2
  Danio rerio (zebrafish): mief1, mief2

## References
  Palmer CS et al. MiD49 and MiD51, new components of the mitochondrial fission machinery. EMBO Rep 12:565-73 (2011) PMID:21508961
